soluble tachyzoite antigen, Toxoplasma gondii
Mus musculus, Comparative Toxicogenomics Database, MeSH C094052

Soluble tachyzoite antigen, Toxoplasma gondii results in increased expression of mRNA:
- Ptgs2 (PMID 18305957)

Soluble tachyzoite antigen, Toxoplasma gondii results in increased expression of protein:
- Ptgs2 (PMID 18305957)

Interactions in context:
- 1-(5-Isoquinolinesulfonyl)-2-Methylpiperazine inhibits the reaction [soluble tachyzoite antigen, Toxoplasma gondii results in increased expression of PTGS2 mRNA] (PMID 18305957)
- 1-(5-Isoquinolinesulfonyl)-2-Methylpiperazine inhibits the reaction [soluble tachyzoite antigen, Toxoplasma gondii results in increased expression of PTGS2 protein] (PMID 18305957)
- Indomethacin inhibits the reaction [soluble tachyzoite antigen, Toxoplasma gondii results in increased expression of PTGS2 mRNA] (PMID 18305957)
- Indomethacin inhibits the reaction [[soluble tachyzoite antigen, Toxoplasma gondii results in increased expression of PTGS2 mRNA] which results in increased abundance of Dinoprostone] (PMID 18305957)
- nimesulide inhibits the reaction [soluble tachyzoite antigen, Toxoplasma gondii results in increased expression of PTGS2 mRNA] (PMID 18305957)
- nimesulide inhibits the reaction [[soluble tachyzoite antigen, Toxoplasma gondii results in increased expression of PTGS2 mRNA] which results in increased abundance of Dinoprostone] (PMID 18305957)
- [soluble tachyzoite antigen, Toxoplasma gondii results in increased expression of PTGS2 mRNA] which results in increased abundance of Dinoprostone (PMID 18305957)
